Phospholipid Biosynthesis in Homo sapiens
Subsystem of Bordbar2011_TissueSpecific-Myocyte_MetablicNetwork (BioModels MODEL1111070002), a genome-scale metabolic model of Homo sapiens. It holds 1 reaction and 1 gene.

1. phosphatidylinositol synthase, human myocyte (PINOSr_Hsa_Myc)
   0.001 CDPdiacylglycerol, human myocyte + myo-Inositol <-> CMP + H+ + 0.001 phosphatidyl-1D-myo-inositol, human myocyte  (cytoplasm)
   Genes: NM_006319.3